Organism: Homo sapiens

Regulation collected from pathway and interaction resources:
AR (Androgen receptor) regulates transcription of [this gene product] [HTRIdb; PMID 20610535]
Binding partners, no direction known: APBA2 [BioGRID, HPRD; PMID 10833507, 12780348]; APBA3 [HINT, IntAct; PMID 26948053, 33961781]; IKBKG [InnateDB, Lit-BM-17; PMID 20098747]

Intercellular roles and location: intracellular

Target: NECAB3
Identifier: Q96P71
Protein name: N-terminal EF-hand calcium-binding protein 3